Pathway figure: Protein-protein interaction (PPI) network is illustrated in BC samples
Paper: Integrated Expression Analysis May Support Serine/Threonine Kinases as Common Hub Genes in Breast Cancer. Mohammad Soleiman Ekhtiyari, et al. Iran J Med Sci. 2025 Oct;50(10). PMC12557343, F7
Possible Homo sapiens genes, matched automatically to the figure's text: EZH2, BLM, MCM10, CHEK1, CENPF, MYBL2, TYMS, RAD51, SMC4, ECT2, MCM4, MELK, KIF23, CENPA, NEK2, MAD2L1, ZWILCH, CDCA3, MCM2, KIF2C, PLK1, CEP55, AURKB, HMMR, BUB1B, UHRF1, ASPM, CCNB1

Caption: The protein-protein interaction (PPI) network is illustrated in BC samples. This figure emphasizes the interactions among proteins and their functional interrelations within the context of BC. Notable characteristics include a high density of nodes, indicating a complex network of protein interactions, as well as the presence of hub proteins such as ZWINT, TYMS, and MCM10, which are pivotal in orchestrating the network. The modular architecture of the network suggests the existence of functional protein complexes or pathways pertinent to BC, including several novel interactions that have not been documented previously. It is crucial to consider the validation of these interactions, the exploration of their functional significance through gene ontology, and the recognition of the dynamic characteristics of PPI networks
